Type: protein
Organism: Homo sapiens

Targets:
- [this protein] is a component of OST-B complex (complex). PMID 31831667
- [this protein] stabilizes CD274 by glycosylation. PMID 29765039

Regulator: STT3B
Identifier: Q8TCJ2
Protein name: Dolichyl-diphosphooligosaccharide--protein glycosyltransferase subunit STT3B